Regulon: NhaR regulon
Organism: Proteus mirabilis HI4320
Source: RegPrecise 3
Regulator type: Transcription factor
Regulation mode: activator
Size: 2 genes in 1 operons
Method: comparative genomics reconstruction; positions are relative to the first gene's start codon
Biological process: Osmotic stress response
Effector: Potassium ion
Regulator family: LysR
Regulator locus tag: PMI0012
Regulog: NhaR - Enterobacteriales

Regulated operons:
- nhaA-nhaR. Site: TCGAAAAAGCCGA at -96 (score 4.4). Genes: nhaA (PMI0011): Na+/H+ antiporter; nhaR (PMI0012): transcriptional activator of cation transport.
